Cd79a
Organism: Mus musculus
Protein name: B-cell antigen receptor complex-associated protein alpha chain

Ligands in cell-cell communication lists:
- Fn1 (Fibronectin): listed by Cain 2020, CellTalkDB, LIANA mouse consensus, OmniPath ligrecextra, Skelly 2018; PMID 2016522, 32196115, 18243143
- Btla (B- and T-lymphocyte attenuator): listed by Baccin 2020, Cain 2020, LIANA mouse consensus, Skelly 2018; membrane ligand; curators' verdict: incorrect
- Cxcl15 (C-X-C motif chemokine 15): listed by Cain 2020
- E9QNY6: listed by OmniPath ligrecextra; PMID 19155498